NiFe(CO)(CN)2 cofactor biosynthesis

Organism: Escherichia coli K-12 MG1655
Source: EcoCyc 27.1

Identifier: PWY-8319
Synonyms: [NiFe]-hydrogenase cofactor biosynthesis
Pathway class: Enzyme Cofactor Biosynthesis

Reaction steps:
1. carbamoyl phosphate + a HypE [NiFe]-hydrogenase maturation protein + ATP + H2O => a [HypE hydrogenase maturation protein]-S-carbamoyl-L-cysteine + AMP + diphosphate + phosphate + H+ (EC 6.2.1; RXN0-6435)
   enzyme: carbamoyl--[HypE] ligase, encoded by hypF (b2712); evidence: experimental, PMID 12586941, 15291820, 26186649
2. a [HypE hydrogenase maturation protein]-S-carbamoyl-L-cysteine + ATP => a [HypE hydrogenase maturation protein]-S-cyanyl-L-cysteine + ADP + phosphate + H+ (EC 4.2.1; RXN-17943)
   enzyme: [HypE]-S-carboxamide dehydratase, encoded by hypE (b2730); evidence: experimental, PMID 15291820, 25786142
3. [HypC dimer]-Fe-CO2 + a HypD [NiFe]-hydrogenase maturation protein => a [HypC/HypD dimer]-Fe-CO2 + a HypC [NiFe]-hydrogenase maturation protein (RXN-22646)
   enzyme: Fe-(CN)2CO cofactor assembly scaffold protein HypD, encoded by hypD (b2729); cofactors: [4Fe-4S] iron-sulfur cluster; evidence: experimental, PMID 25184670
4. a [HypC/HypD dimer]-Fe-CO2 + ATP + 2 reduced one electron carrier => [HypC/HypD dimer]-Fe-CO + ADP + phosphate + 2 oxidized electron acceptor + H+ (RXN-22647)
   enzyme: Fe-(CN)2CO cofactor assembly scaffold protein HypD, encoded by hypD (b2729); cofactors: [4Fe-4S] iron-sulfur cluster; evidence: experimental, PMID 25184670
5. 2 [HypE hydrogenase maturation protein]-S-cyanyl-L-cysteine + [HypC/HypD dimer]-Fe-CO => [HypCDE]-Fe(CO)(CN)2 (RXN-22648)
   enzyme: [HypE]:[HypC/D] cyanotransferase, encoded by hypE (b2730); evidence: experimental, PMID 15291820
   follows step 2
6. [HypCDE]-Fe(CO)(CN)2 + a [NiFe]-hydrogenase large subunit => {[NiFe]-hydrogenase large subunit}-Fe(CO)(CN)2 + a HypCDE trimer (RXN-22649)
   no enzyme is linked to this step in the database
7. Ni2+ + a HypB hydrogenase accessory protein + GTP + H2O => Ni-[HypB hydrogenase accessory protein] + GDP + phosphate + H+ (RXN-22956)
   enzyme: Ni2+ transfer to HypB, encoded by slyD (b3349); evidence: experimental, PMID 22085337
8. Ni-[HypB hydrogenase accessory protein] + a HypA hydrogenase accessory protein => Ni-[HypA hydrogenase accessory protein] + a HypB hydrogenase accessory protein (RXN-22957)
   enzyme: Ni2+ transfer to HypA, encoded by hypB (b2727); evidence: experimental, PMID 23899293
9. Ni-[HypA hydrogenase accessory protein] + {[NiFe]-hydrogenase large subunit}-Fe(CO)(CN)2 => [NiFe]-hydrogenase large subunit with unformed NiFe(CO)(CN)2 cofactor + a HypA hydrogenase accessory protein (RXN-22650)
   enzyme: Ni2+ insertion into hydrogenase large subunit, encoded by hypA (b2726)
   follows step 6
10. [NiFe]-hydrogenase large subunit with unformed NiFe(CO)(CN)2 cofactor + H2O => an oligopeptide + holo-[NiFe]-hydrogenase large subunit (EC 3.4.23.51; RXN-22655)
   enzyme: hydrogenase 3 maturation protease, encoded by hycI (b2717); evidence: experimental, PMID 7851435, 8756471, 10727938, 11418115, 8125094
   enzyme: hydrogenase 2 maturation protease, encoded by hybD (b2993); evidence: experimental, PMID 28539366

Genes (10): hypF, hypE, hypD, slyD, hypB, hypA, hycI, hybD, hypC, hycE
